Pathway figure: CUZD1 is a critical mediator of the JAK/STAT5 signaling pathway that controls mammary gland development during pregnancy
Paper: CUZD1 is a critical mediator of the JAK/STAT5 signaling pathway that controls mammary gland development during pregnancy. Janelle Mapes, et al. PLoS Genet. 2017 Mar;13(3):e1006654. PMC5363987, F8
Automatic matches of the figure's words to Homo sapiens gene names (unchecked): PRL, PRD, CUZD1, EREG, ERBB4, PRLR

Caption: Binding of PRL to PRLR induces activation of JAK1/2. CUZD1 forms a complex with JAKs and potentiates activation of STAT5 downstream of PRLR. Activated STAT5 and CUZD1 translocate to the nucleus where STAT5 regulates transcription of target genes, such as Ereg and Wap. EREG acts in a paracrine and/or autocrine manner through ErbB1 and/or ErbB4 to induce mammary epithelial proliferation. The expression of WAP, a milk protein, marks the terminal differentiation of the mammary epithelium.
